Organism: Mus musculus

Ligands in cell-cell communication lists:
- Prok1 (Prokineticin-1): listed by Baccin 2020, Cain 2020, CellChatDB v2, CellTalkDB, ConnectomeDB2025, LIANA mouse consensus, NicheNet v1, Skelly 2018, Yuzwa 2016; PROK signalling; secreted signaling; inferred from the human pair; GrowthFactor; secreted ligand; curators' verdict: not expressed; PMID 24496457, 30711026, 12054613, 11886876, 15772293
- Prok2 (Prokineticin-2): listed by Baccin 2020, Cain 2020, CellChatDB v2, CellTalkDB, ConnectomeDB2025, LIANA mouse consensus, NicheNet v1, Skelly 2018; PROK signalling; secreted signaling; inferred from the human pair; secreted ligand; curators' verdict: not expressed; PMID 24496457, 15772293, 30711026, 12054613
- Agt (Angiotensinogen): listed by NicheNet v1; predicted
- Anxa1 (Annexin A1): listed by NicheNet v1; predicted
- App (Amyloid-beta precursor protein): listed by NicheNet v1; predicted
- Avp (Vasopressin-neurophysin 2-copeptin): listed by NicheNet v1; predicted
- Cck (Cholecystokinin): listed by NicheNet v1; predicted
- Edn1 (Endothelin-1): listed by NicheNet v1; predicted
- Edn2 (Endothelin-2): listed by NicheNet v1; predicted
- Edn3 (Endothelin-3): listed by NicheNet v1; predicted
- F2 (Prothrombin): listed by NicheNet v1; predicted
- Gast (Gastrin): listed by NicheNet v1; predicted
- Gcg (Pro-glucagon): listed by NicheNet v1; predicted
- Ghrl (Appetite-regulating hormone): listed by NicheNet v1; predicted
- Gnrh1 (Progonadoliberin-1): listed by NicheNet v1; predicted
- Grp (Gastrin-releasing peptide): listed by NicheNet v1; predicted
- Hcrt (Hypocretin neuropeptide precursor): listed by NicheNet v1; predicted
- Kiss1 (Metastasis-suppressor KiSS-1): listed by NicheNet v1; predicted
- Kng1 (Kininogen-1): listed by NicheNet v1; predicted
- Nmb (Neuromedin-B): listed by NicheNet v1; predicted
- Nms (Neuromedin-S): listed by NicheNet v1; predicted
- Nmu (Neuromedin-U): listed by NicheNet v1; predicted
- Npff (Pro-FMRFamide-related neuropeptide FF): listed by NicheNet v1; predicted
- Nps (Neuropeptide S): listed by NicheNet v1; predicted
- Nts (Neurotensin/neuromedin N): listed by NicheNet v1; predicted
- Oxt (Oxytocin-neurophysin 1): listed by NicheNet v1; predicted
- Pmch (Pro-MCH): listed by NicheNet v1; predicted
- Qrfp (Orexigenic neuropeptide QRFP): listed by NicheNet v1; predicted
- Saa1 (Serum amyloid A-1 protein): listed by NicheNet v1; predicted
- Tac1 (Protachykinin-1): listed by NicheNet v1; predicted
- Tac2: listed by NicheNet v1; predicted
- Trh (Pro-thyrotropin-releasing hormone): listed by NicheNet v1; predicted
- Uts2 (Urotensin-2): listed by NicheNet v1; predicted
- Uts2b (Urotensin-2B): listed by NicheNet v1; predicted
- Xcl1 (Lymphotactin): listed by NicheNet v1; predicted

Receptor: Prokr1
Protein name: Prokineticin receptor 1